Left side:
- (3R)-hydroxy-(14Z,17Z,20Z,23Z,26Z,29Z)-dotriacontahexaenoyl-CoA [(3R,14Z,17Z,20Z,23Z,26Z,29Z)-3-hydroxydotriacontahexaenoyl-CoA(4−)]: CHEBI:76502; formula C53H82N7O18P3S, charge -4; SMILES CC/C=C\C/C=C\C/C=C\C/C=C\C/C=C\C/C=C\CCCCCCCCCC[C@@H](O)CC(=O)SCCNC(=O)CCNC(=O)[C@H](O)C(C)(C)COP(=O)([O-])OP(=O)([O-])OC[C@H]1O[C@@H](n2cnc3c(N)ncnc32)[C@H](O)[C@@H]1OP(=O)([O-])[O-]
Right side:
- (2E,14Z,17Z,20Z,23Z,26Z,29Z)-dotriacontaheptaenoyl-CoA [(2E,14Z,17Z,20Z,23Z,26Z,29Z)-dotriacontaheptaenoyl-CoA(4−)]: CHEBI:76504; formula C53H80N7O17P3S, charge -4; SMILES CC/C=C\C/C=C\C/C=C\C/C=C\C/C=C\C/C=C\CCCCCCCCCC/C=C/C(=O)SCCNC(=O)CCNC(=O)[C@H](O)C(C)(C)COP(=O)([O-])OP(=O)([O-])OC[C@H]1O[C@@H](n2cnc3c(N)ncnc32)[C@H](O)[C@@H]1OP(=O)([O-])[O-]
- H2O [water]: CHEBI:15377; formula H2O, charge 0; SMILES O
Reaction SMILES (left to right): CC/C=C\C/C=C\C/C=C\C/C=C\C/C=C\C/C=C\CCCCCCCCCC[C@@H](O)CC(=O)SCCNC(=O)CCNC(=O)[C@H](O)C(C)(C)COP(=O)([O-])OP(=O)([O-])OC[C@H]1O[C@@H](N2C=NC3=C2N=CN=C3N)[C@H](O)[C@@H]1OP(=O)([O-])[O-]>>CC/C=C\C/C=C\C/C=C\C/C=C\C/C=C\C/C=C\CCCCCCCCCC/C=C/C(=O)SCCNC(=O)CCNC(=O)[C@H](O)C(C)(C)COP(=O)([O-])OP(=O)([O-])OC[C@H]1O[C@@H](N2C=NC3=C2N=CN=C3N)[C@H](O)[C@@H]1OP(=O)([O-])[O-].[H]O[H]
Status: approved, chemically balanced.

Literature: PMID:18554506

These participants make up RHEA:39615: (3R)-hydroxy-(14Z,17Z,20Z,23Z,26Z,29Z)-dotriacontahexaenoyl-CoA = (2E,14Z,17Z,20Z,23Z,26Z,29Z)-dotriacontaheptaenoyl-CoA + H2O
Gene Ontology function: GO:0080023 (2E)-enoyl-CoA hydratase activity
Specific form of: a (3R)-3-hydroxyacyl-CoA = a (2E)-enoyl-CoA + H2O (RHEA:26526)
